UDP-N-acetyl-alpha-D-glucosamine biosynthesis in Sulfurovum sp. (strain NBC37-1)

Class: Nucleotide-sugar biosynthesis

Sub-pathway: N-acetyl-alpha-D-glucosamine 1-phosphate from alpha-D-glucosamine 6-phosphate (route II)
Step 2 of 2: Bifunctional protein GlmU, gene glmU (SUN_1836), UniProt A6QBC4, EC 2.7.7.23, 2.3.1.157
  alpha-D-glucosamine 1-phosphate + acetyl-CoA = N-acetyl-alpha-D-glucosamine 1-phosphate + CoA + H(+) [RHEA:13725]
  N-acetyl-alpha-D-glucosamine 1-phosphate + UTP + H(+) = UDP-N-acetyl-alpha-D-glucosamine + diphosphate [RHEA:13509]
  Cofactors: Mg(2+)
  Location: Cytoplasm
  Evidence for the pathway: by sequence model

Sub-pathway: UDP-N-acetyl-alpha-D-glucosamine from N-acetyl-alpha-D-glucosamine 1-phosphate
Step 1 of 1: Bifunctional protein GlmU, gene glmU (SUN_1836), UniProt A6QBC4, EC 2.7.7.23, 2.3.1.157
  alpha-D-glucosamine 1-phosphate + acetyl-CoA = N-acetyl-alpha-D-glucosamine 1-phosphate + CoA + H(+) [RHEA:13725]
  N-acetyl-alpha-D-glucosamine 1-phosphate + UTP + H(+) = UDP-N-acetyl-alpha-D-glucosamine + diphosphate [RHEA:13509]
  Cofactors: Mg(2+)
  Location: Cytoplasm
  Evidence for the pathway: by sequence model
